A KEGG ortholog group

## Functional classification
KEGG Orthology (KO) > Brite Hierarchies > Protein families: signaling and cellular processes > Transporters
Transporters > Other transporters > Electrochemical potential-driven transporters

This ortholog is multicomponent K+:H+ antiporter subunit F.
KEGG ortholog K05563
Symbol: phaF

## Genes in model organisms
Pseudomonas aeruginosa PAO1: PA1058

## Cross-references
COG: COG2212
TC: 2.A.63.1

## References
Yamaguchi T et al. pH-dependent regulation of the multi-subunit cation/proton antiporter Pha1 system from Sinorhizobium meliloti. Microbiology 155:2750-6 (2009) PMID:19460820
Putnoky P et al. The pha gene cluster of Rhizobium meliloti involved in pH adaptation and symbiosis encodes a novel type of K+ efflux system. Mol Microbiol 28:1091-101 (1998) PMID:9680201
